wecH, O-acetyltransferase for enterobacterial common antigen (ECA) (Escherichia coli K-12)
============================================================

Lipid-related gene in the LIPID MAPS Proteome Database (LMP007576). Gene ID 948077. UniProt P37669.

Synonyms: ECK3550; JW3533; yiaH
Summary: WecH encodes an O-acetyltransferase which is responsible for the nonstoichiometric addition of O-acetyl groups onto the 6-position of N-acetyl-D-glucosamine residues of the trisaccharide repeat unit of ECACYC and ECAPG. [More information is available at EcoCyc: EG12274].
GO function: O-acetyltransferase activity (IMP)
GO process: metabolic process (IMP)
GO component: integral component of membrane (IEA); plasma membrane (IEA)
Domains: Acyltransferase 3